Il6: innate immunity interactions
Curated in InnateDB. Organism: Mus musculus.

- A2M interacts with Il6 (physical association). comigration in non denaturing gel electrophoresis, PMID 17725582
- Atf3 interacts with Il6 (physical association). chromatin immunoprecipitation assays, macrophage, bone marrow, PMID 19270711; chromatin immunoprecipitation assay, macrophage, ascites, PMID 24951825
- Atf3 interacts with Il6 (physical association; Il6 dna). chromatin immunoprecipitation assays, macrophage, bone marrow, PMID 19270711; chromatin immunoprecipitation assay, macrophage, ascites, PMID 24951825
- Atf3 interacts with Il6 (transcriptional regulation; Il6 dna). chromatin immunoprecipitation array, bone marrow macrophage, PMID 24317040
- Complex of 3 interactors (physical association; Il6 dna). surface plasmon resonance, PMID 21057510
- Daxx interacts with Il6 (physical association; Il6 dna). chromatin immunoprecipitation assay, peritoneal macrophage, PMID 24550390
- Daxx interacts with Il6 (transcriptional regulation; Il6 dna). chromatin immunoprecipitation assay, peritoneal macrophage, PMID 24550390
- Ehmt1 interacts with Il6 (physical association; Il6 dna). chromatin immunoprecipitation assay, fibroblast, embryonic fibroblast cell line, PMID 21131967
- Elavl1 interacts with Il6 (physical association; Il6 dna). coimmunoprecipitation, macrophage, ascites, PMID 19447225
- Fos interacts with Il6 (physical association; Il6 dna). chromatin immunoprecipitation assay, bone marrow macrophage, femur, PMID 24994901
- Hdac1 interacts with Il6 (physical association; Il6 dna). chromatin immunoprecipitation assay, peritoneal macrophage, PMID 24550390; chromatin immunoprecipitation assay, dendritic cell, bone marrow, PMID 26287468
- Hdac1 interacts with Il6 (transcriptional regulation; Il6 dna). chromatin immunoprecipitation assay, peritoneal macrophage, PMID 24550390
- Hdac2 interacts with Il6 (physical association; Il6 dna). chromatin immunoprecipitation assay, dendritic cell, bone marrow, PMID 26287468
- Il6 interacts with Atf3 (physical association; Il6 dna). chromatin immunoprecipitation assay, macrophage, ascites, PMID 20351107; chromatin immunoprecipitation assay, bone marrow macrophage, bone marrow-derived macrophage, PMID 24317040; chromatin immunoprecipitation assay, bone marrow macrophage, femur, PMID 24994901
- Il6 interacts with Bcl6 (physical association; Il6 dna). chromatin immunoprecipitation assay, macrophage, bone marrow, PMID 21106671
- Il6 interacts with Cebpb (physical association; Il6 dna). electrophoretic mobility supershift assay, B cell, B-lymphoma cell line, PMID 12177065
- Il6 interacts with Cebpd (physical association; Il6 dna). chromatin immunoprecipitation assays, macrophage, bone marrow, PMID 19270711
- Il6 interacts with Cebpd (physical association; Il6 dna). electrophoretic mobility supershift assay, B cell, B-lymphoma cell line, PMID 12177065; electrophoretic mobility supershift assay, B cell, B-lymphoma cell line, PMID 19782405
- Il6 interacts with Cebpg (physical association; Il6 dna). electrophoretic mobility supershift assay, B cell, B-lymphoma cell line, PMID 12177065; electrophoretic mobility supershift assay, B cell, B-lymphoma cell line, PMID 19782405
- Il6 interacts with Foxp1 (transcriptional regulation; Il6 dna). chromatin immunoprecipitation assay, lung, PMID 20185820
- Il6 interacts with Junb (transcriptional regulation; Il6 dna). chromatin immunoprecipitation assay, dendritic cell, bone marrow-derived dendritic cell, PMID 20221401
- Il6 interacts with Nfkb1 (physical association; Il6 dna). chromatin immunoprecipitation assays, monocyte, PMID 15241416; electrophoretic mobility supershift assay, B cell, B-lymphoma cell line, PMID 19782405
- Il6 interacts with Rel (physical association; Il6 dna). chromatin immunoprecipitation assays, macrophage, bone marrow, PMID 19270711
- Il6 interacts with Rel (physical association; Il6 dna). unspecified method, PMID 11564778; electrophoretic mobility supershift assay, B cell, B-lymphoma cell line, PMID 19782405
- Il6 physically interacts with Nfkb1 (physical interaction; Il6 dna). chromatin immunoprecipitation assays, macrophage, ascites, PMID 15241416; chromatin immunoprecipitation assays, macrophage, bone marrow, PMID 17982049
- Il6 physically interacts with Nfkbiz (physical interaction; Il6 dna). chromatin immunoprecipitation assays, macrophage, ascites, PMID 15241416
- Il6 physically interacts with Rel (physical interaction; Il6 dna). chromatin immunoprecipitation assays, macrophage, bone marrow, PMID 17182554
- Il6 physically interacts with Ywhab (physical interaction; Il6 dna). chromatin immunoprecipitation assays, fibroblast, fibroblast cell line, PMID 16931600
- Il6 physically interacts with Ywhag (physical interaction; Il6 dna). chromatin immunoprecipitation assays, fibroblast, fibroblast cell line, PMID 16931600
- Jun interacts with Il6 (physical association; Il6 dna). chromatin immunoprecipitation assay, macrophage, peritoneal macrophage, PMID 21098092; chromatin immunoprecipitation assay, bone marrow macrophage, femur, PMID 24994901
- Maff interacts with Il6 (physical association; Il6 dna). chromatin immunoprecipitation assay, bone marrow macrophage, femur, PMID 24994901
- Nfat5 interacts with Il6 (physical association; Il6 dna). chromatin immunoprecipitation assay, macrophage, ascites, PMID 25044064
- Nfkbia physically interacts with Il6 (physical interaction; Il6 dna). chromatin immunoprecipitation assays, fibroblast, fibroblast cell line, PMID 16931600
- Nfkbiz interacts with Il6 (physical association; Il6 dna). chromatin immunoprecipitation assays, monocyte, PMID 15241416; chromatin immunoprecipitation assays, peritoneal macrophage, PMID 16413922; chromatin immunoprecipitation assay, dendritic cell, bone marrow, PMID 26287468
- Rela interacts with Il6 (physical association; Il6 dna). chromatin immunoprecipitation assays, macrophage, ascites, PMID 19285436; unspecified method, PMID 11564778; chromatin immunoprecipitation assays, monocyte, PMID 15241416; chromatin immunoprecipitation assays, peritoneal macrophage, PMID 16413922; chromatin immunoprecipitation assay, dendritic cell, bone marrow-derived dendritic cell, PMID 20221401; chromatin immunoprecipitation assay, peritoneal macrophage, peritoneal cavity, PMID 20534538; chromatin immunoprecipitation assay, macrophage, peritoneal macrophage, PMID 21098092; chromatin immunoprecipitation assay, fibroblast, embryonic fibroblast cell line, PMID 21131967; chromatin immunoprecipitation assay, macrophage, peritoneal macrophage, PMID 24098117; chromatin immunoprecipitation assay, macrophage, peritoneal macrophage, PMID 23857586
- Rela physically interacts with Il6 (physical interaction; Il6 dna). chromatin immunoprecipitation assays, fibroblast, embryonic fibroblast cell line, PMID 16166627; chromatin immunoprecipitation assays, fibroblast, fibroblast cell line, PMID 16931600; chromatin immunoprecipitation assays, fibroblast, fibroblast cell line, PMID 15536134; chromatin immunoprecipitation assays, macrophage, ascites, PMID 15241416; chromatin immunoprecipitation assays, macrophage, bone marrow, PMID 17982049
- Tet2 interacts with Il6 (physical association; Il6 dna). chromatin immunoprecipitation assay, dendritic cell, bone marrow, PMID 26287468
- Xbp1 interacts with Il6 (physical association; Il6 dna). chromatin immunoprecipitation assay, macrophage, bone marrow, PMID 20351694
- Zfp64 interacts with Il6 (physical association; Il6 dna). chromatin immunoprecipitation assay, macrophage, peritoneal macrophage, PMID 23857586
- Zfp64 interacts with Il6 (transcriptional regulation; Il6 dna). chromatin immunoprecipitation assay, peritoneal macrophage, PMID 23857586